One subsystem of OptFlux repository model iJK849, a genome-scale metabolic model of an organism that the file does not name: 3 reactions.

1. THRALD_M
   gly + acetyde <-> thr  (mitochondrion)

2. THRALD
   gly + acetyde <-> thr  (cytosol)

3. threonine aldolase
   gly + acetyde <-> thr  (compartment p)

Subsystem: threonine and glycine